CLLU1 (Homo sapiens): relations recorded in Comparative Toxicogenomics Database

CLLU1 is affected by Delta(9)-tetrahydrocannabinol [PMID 32103029]; aflatoxin B1 [PMID 27153756]; benzo[a]pyrene [PMID 27901495]; cadmium atom [PMID 35301059]; valproic acid [PMID 29154799].